intraflagellar transport protein 46
KEGG ortholog K19682
Symbol: IFT46

[Functional classification]
- KEGG Orthology (KO) > Brite Hierarchies > Protein families: signaling and cellular processes > Cilium and associated proteins
- Cilium and associated proteins > Primary cilia and associated proteins > Intraflagellar transport (IFT) complex B1

[Genes in model organisms]
- Homo sapiens (human): IFT46
- Mus musculus (house mouse): Ift46
- Drosophila melanogaster (fruit fly): IFT46
- Caenorhabditis elegans (nematode): dyf-6
- Rattus norvegicus (rat): Ift46
- Danio rerio (zebrafish): ift46

[References]
- Follit JA et al. Characterization of mouse IFT complex B. Cell Motil Cytoskeleton 66:457-68 (2009) doi:10.1002/cm.20346
